ANKRD34C (Homo sapiens): relations recorded in Comparative Toxicogenomics Database

ANKRD34C is affected by Resveratrol [PMID 23557933]; benzo[a]pyrene [PMID 27901495]; doxorubicin [PMID 29803840].